Lipopolysaccharides (part 23 of 46)
Homo sapiens, Comparative Toxicogenomics Database, MeSH D008070

- [S-(1,2-dichlorovinyl)cysteine co-treated with Lipopolysaccharides] results in increased expression of LINC00604 mRNA (PMID 35811015)
- [S-(1,2-dichlorovinyl)cysteine affects the susceptibility to Lipopolysaccharides] which results in increased expression of LINC00616 mRNA (PMID 35811015)
- [S-(1,2-dichlorovinyl)cysteine co-treated with Lipopolysaccharides] results in increased expression of LINC00616 mRNA (PMID 35811015)
- [S-(1,2-dichlorovinyl)cysteine affects the susceptibility to Lipopolysaccharides] which results in increased expression of LINC00629 mRNA (PMID 35811015)
- [S-(1,2-dichlorovinyl)cysteine affects the susceptibility to Lipopolysaccharides] which results in increased expression of LINC00632 mRNA (PMID 35811015)
- [S-(1,2-dichlorovinyl)cysteine affects the susceptibility to Lipopolysaccharides] which results in increased expression of LINC00659 mRNA (PMID 35811015)
- [S-(1,2-dichlorovinyl)cysteine co-treated with Lipopolysaccharides] results in increased expression of LINC00677 mRNA (PMID 35811015)
- [S-(1,2-dichlorovinyl)cysteine affects the susceptibility to Lipopolysaccharides] which results in increased expression of LINC00683 mRNA (PMID 35811015)
- S-(1,2-dichlorovinyl)cysteine inhibits the reaction [Lipopolysaccharides results in decreased expression of LINC00896 mRNA] (PMID 35811015)
- S-(1,2-dichlorovinyl)cysteine inhibits the reaction [Lipopolysaccharides results in decreased expression of LINC00899 mRNA] (PMID 35811015)
- [S-(1,2-dichlorovinyl)cysteine co-treated with Lipopolysaccharides] results in decreased expression of LINC00900 mRNA (PMID 35811015)
- S-(1,2-dichlorovinyl)cysteine inhibits the reaction [Lipopolysaccharides results in decreased expression of LINC00920 mRNA] (PMID 35811015)
- [S-(1,2-dichlorovinyl)cysteine co-treated with Lipopolysaccharides] results in increased expression of LINC00964 mRNA (PMID 35811015)
- [S-(1,2-dichlorovinyl)cysteine affects the susceptibility to Lipopolysaccharides] which results in increased expression of LINC00968 mRNA (PMID 35811015)
- [S-(1,2-dichlorovinyl)cysteine affects the susceptibility to Lipopolysaccharides] which results in increased expression of LINC00971 mRNA (PMID 35811015)
- [S-(1,2-dichlorovinyl)cysteine co-treated with Lipopolysaccharides] results in increased expression of LINC00971 mRNA (PMID 35811015)
- [S-(1,2-dichlorovinyl)cysteine affects the susceptibility to Lipopolysaccharides] which results in increased expression of LINC00973 mRNA (PMID 35811015)
- [S-(1,2-dichlorovinyl)cysteine affects the susceptibility to Lipopolysaccharides] which results in increased expression of LINC00987 mRNA (PMID 35811015)
- [S-(1,2-dichlorovinyl)cysteine co-treated with Lipopolysaccharides] results in decreased expression of LINC00987 mRNA (PMID 35811015)
- [S-(1,2-dichlorovinyl)cysteine co-treated with Lipopolysaccharides] results in increased expression of LINC01004 mRNA (PMID 35811015)
- [S-(1,2-dichlorovinyl)cysteine affects the susceptibility to Lipopolysaccharides] which results in increased expression of LINC01035 mRNA (PMID 35811015)
- [S-(1,2-dichlorovinyl)cysteine affects the susceptibility to Lipopolysaccharides] which results in increased expression of LINC01077 mRNA (PMID 35811015)
- [S-(1,2-dichlorovinyl)cysteine affects the susceptibility to Lipopolysaccharides] which results in increased expression of LINC01087 mRNA (PMID 35811015)
- [S-(1,2-dichlorovinyl)cysteine affects the susceptibility to Lipopolysaccharides] which results in increased expression of LINC01093 mRNA (PMID 35811015)
- [S-(1,2-dichlorovinyl)cysteine co-treated with Lipopolysaccharides] results in increased expression of LINC01093 mRNA (PMID 35811015)
- [S-(1,2-dichlorovinyl)cysteine affects the susceptibility to Lipopolysaccharides] which results in increased expression of LINC01094 mRNA (PMID 35811015)
- [S-(1,2-dichlorovinyl)cysteine co-treated with Lipopolysaccharides] results in increased expression of LINC01121 mRNA (PMID 35811015)
- [S-(1,2-dichlorovinyl)cysteine affects the susceptibility to Lipopolysaccharides] which results in increased expression of LINC01127 mRNA (PMID 35811015)
- [S-(1,2-dichlorovinyl)cysteine affects the susceptibility to Lipopolysaccharides] which results in increased expression of LINC01132 mRNA (PMID 35811015)
- [S-(1,2-dichlorovinyl)cysteine co-treated with Lipopolysaccharides] results in increased expression of LINC01176 mRNA (PMID 35811015)
- S-(1,2-dichlorovinyl)cysteine inhibits the reaction [Lipopolysaccharides results in increased expression of LINC01181 mRNA] (PMID 35811015)
- [S-(1,2-dichlorovinyl)cysteine affects the susceptibility to Lipopolysaccharides] which results in increased expression of LINC01198 mRNA (PMID 35811015)
- [S-(1,2-dichlorovinyl)cysteine co-treated with Lipopolysaccharides] results in decreased expression of LINC01202 mRNA (PMID 35811015)
- [S-(1,2-dichlorovinyl)cysteine affects the susceptibility to Lipopolysaccharides] which results in increased expression of LINC01215 mRNA (PMID 35811015)
- [S-(1,2-dichlorovinyl)cysteine co-treated with Lipopolysaccharides] results in increased expression of LINC01215 mRNA (PMID 35811015)
- [S-(1,2-dichlorovinyl)cysteine affects the susceptibility to Lipopolysaccharides] which results in increased expression of LINC01229 mRNA (PMID 35811015)
- [S-(1,2-dichlorovinyl)cysteine affects the susceptibility to Lipopolysaccharides] which results in increased expression of LINC01232 mRNA (PMID 35811015)
- [S-(1,2-dichlorovinyl)cysteine affects the susceptibility to Lipopolysaccharides] which results in increased expression of LINC01257 mRNA (PMID 35811015)
- [S-(1,2-dichlorovinyl)cysteine affects the susceptibility to Lipopolysaccharides] which results in increased expression of LINC01269 mRNA (PMID 35811015)
- [S-(1,2-dichlorovinyl)cysteine co-treated with Lipopolysaccharides] results in increased expression of LINC01269 mRNA (PMID 35811015)
- [S-(1,2-dichlorovinyl)cysteine affects the susceptibility to Lipopolysaccharides] which results in increased expression of LINC01270 mRNA (PMID 35811015)
- [S-(1,2-dichlorovinyl)cysteine co-treated with Lipopolysaccharides] results in increased expression of LINC01270 mRNA (PMID 35811015)
- [S-(1,2-dichlorovinyl)cysteine affects the susceptibility to Lipopolysaccharides] which results in increased expression of LINC01275 mRNA (PMID 35811015)
- [S-(1,2-dichlorovinyl)cysteine co-treated with Lipopolysaccharides] results in increased expression of LINC01275 mRNA (PMID 35811015)
- [S-(1,2-dichlorovinyl)cysteine affects the susceptibility to Lipopolysaccharides] which results in increased expression of LINC01283 mRNA (PMID 35811015)
- [S-(1,2-dichlorovinyl)cysteine co-treated with Lipopolysaccharides] results in increased expression of LINC01303 mRNA (PMID 35811015)
- [S-(1,2-dichlorovinyl)cysteine affects the susceptibility to Lipopolysaccharides] which results in increased expression of LINC01358 mRNA (PMID 35811015)
- [S-(1,2-dichlorovinyl)cysteine affects the susceptibility to Lipopolysaccharides] which results in increased expression of LINC01410 mRNA (PMID 35811015)
- [S-(1,2-dichlorovinyl)cysteine co-treated with Lipopolysaccharides] results in increased expression of LINC01424 mRNA (PMID 35811015)
- [S-(1,2-dichlorovinyl)cysteine affects the susceptibility to Lipopolysaccharides] which results in increased expression of LINC01484 mRNA (PMID 35811015)
- [S-(1,2-dichlorovinyl)cysteine affects the susceptibility to Lipopolysaccharides] which results in increased expression of LINC01504 mRNA (PMID 35811015)
- [S-(1,2-dichlorovinyl)cysteine co-treated with Lipopolysaccharides] results in increased expression of LINC01524 mRNA (PMID 35811015)
- [S-(1,2-dichlorovinyl)cysteine co-treated with Lipopolysaccharides] results in increased expression of LINC01526 mRNA (PMID 35811015)
- [S-(1,2-dichlorovinyl)cysteine co-treated with Lipopolysaccharides] results in decreased expression of LINC01537 mRNA (PMID 35811015)
- S-(1,2-dichlorovinyl)cysteine inhibits the reaction [Lipopolysaccharides results in decreased expression of LINC01537 mRNA] (PMID 35811015)
- [S-(1,2-dichlorovinyl)cysteine affects the susceptibility to Lipopolysaccharides] which results in increased expression of LINC01539 mRNA (PMID 35811015)
- [S-(1,2-dichlorovinyl)cysteine co-treated with Lipopolysaccharides] results in increased expression of LINC01539 mRNA (PMID 35811015)
- [S-(1,2-dichlorovinyl)cysteine affects the susceptibility to Lipopolysaccharides] which results in increased expression of LINC01585 mRNA (PMID 35811015)
- [S-(1,2-dichlorovinyl)cysteine affects the susceptibility to Lipopolysaccharides] which results in increased expression of LINC01588 mRNA (PMID 35811015)
- [S-(1,2-dichlorovinyl)cysteine co-treated with Lipopolysaccharides] results in increased expression of LINC01588 mRNA (PMID 35811015)
- [S-(1,2-dichlorovinyl)cysteine co-treated with Lipopolysaccharides] results in increased expression of LINC01589 mRNA (PMID 35811015)
- [S-(1,2-dichlorovinyl)cysteine affects the susceptibility to Lipopolysaccharides] which results in increased expression of LINC01602 mRNA (PMID 35811015)
- [S-(1,2-dichlorovinyl)cysteine co-treated with Lipopolysaccharides] results in increased expression of LINC01602 mRNA (PMID 35811015)
- [S-(1,2-dichlorovinyl)cysteine affects the susceptibility to Lipopolysaccharides] which results in increased expression of LINC01619 mRNA (PMID 35811015)
- [S-(1,2-dichlorovinyl)cysteine affects the susceptibility to Lipopolysaccharides] which results in increased expression of LINC01624 mRNA (PMID 35811015)
- [S-(1,2-dichlorovinyl)cysteine affects the susceptibility to Lipopolysaccharides] which results in increased expression of LINC01632 mRNA (PMID 35811015)
- [S-(1,2-dichlorovinyl)cysteine affects the susceptibility to Lipopolysaccharides] which results in increased expression of LINC01633 mRNA (PMID 35811015)
- [S-(1,2-dichlorovinyl)cysteine co-treated with Lipopolysaccharides] results in increased expression of LINC01633 mRNA (PMID 35811015)
- [S-(1,2-dichlorovinyl)cysteine affects the susceptibility to Lipopolysaccharides] which results in increased expression of LINC01635 mRNA (PMID 35811015)
- S-(1,2-dichlorovinyl)cysteine inhibits the reaction [Lipopolysaccharides results in increased expression of LINC01686 mRNA] (PMID 35811015)
- [S-(1,2-dichlorovinyl)cysteine affects the susceptibility to Lipopolysaccharides] which results in increased expression of LINC01701 mRNA (PMID 35811015)
- [S-(1,2-dichlorovinyl)cysteine co-treated with Lipopolysaccharides] results in increased expression of LINC01705 mRNA (PMID 35811015)
- [S-(1,2-dichlorovinyl)cysteine affects the susceptibility to Lipopolysaccharides] which results in increased expression of LINC01719 mRNA (PMID 35811015)
- [S-(1,2-dichlorovinyl)cysteine affects the susceptibility to Lipopolysaccharides] which results in increased expression of LINC01736 mRNA (PMID 35811015)
- [S-(1,2-dichlorovinyl)cysteine co-treated with Lipopolysaccharides] results in decreased expression of LINC01736 mRNA (PMID 35811015)
- [S-(1,2-dichlorovinyl)cysteine co-treated with Lipopolysaccharides] results in increased expression of LINC01740 mRNA (PMID 35811015)
- [S-(1,2-dichlorovinyl)cysteine co-treated with Lipopolysaccharides] results in increased expression of LINC01768 mRNA (PMID 35811015)
- [S-(1,2-dichlorovinyl)cysteine affects the susceptibility to Lipopolysaccharides] which results in increased expression of LINC01778 mRNA (PMID 35811015)
- [S-(1,2-dichlorovinyl)cysteine affects the susceptibility to Lipopolysaccharides] which results in increased expression of LINC01852 mRNA (PMID 35811015)
- [S-(1,2-dichlorovinyl)cysteine co-treated with Lipopolysaccharides] results in decreased expression of LINC01852 mRNA (PMID 35811015)
- [S-(1,2-dichlorovinyl)cysteine co-treated with Lipopolysaccharides] results in increased expression of LINC01857 mRNA (PMID 35811015)
- [S-(1,2-dichlorovinyl)cysteine affects the susceptibility to Lipopolysaccharides] which results in increased expression of LINC01888 mRNA (PMID 35811015)
- [S-(1,2-dichlorovinyl)cysteine co-treated with Lipopolysaccharides] results in increased expression of LINC01888 mRNA (PMID 35811015)
- [S-(1,2-dichlorovinyl)cysteine affects the susceptibility to Lipopolysaccharides] which results in increased expression of LINC01907 mRNA (PMID 35811015)
- [S-(1,2-dichlorovinyl)cysteine co-treated with Lipopolysaccharides] results in decreased expression of LINC01907 mRNA (PMID 35811015)
- [S-(1,2-dichlorovinyl)cysteine co-treated with Lipopolysaccharides] results in increased expression of LINC01949 mRNA (PMID 35811015)
- [S-(1,2-dichlorovinyl)cysteine affects the susceptibility to Lipopolysaccharides] which results in increased expression of LINC01970 mRNA (PMID 35811015)
- [S-(1,2-dichlorovinyl)cysteine co-treated with Lipopolysaccharides] results in increased expression of LINC01991 mRNA (PMID 35811015)
- [S-(1,2-dichlorovinyl)cysteine co-treated with Lipopolysaccharides] results in increased expression of LINC02005 mRNA (PMID 35811015)
- [S-(1,2-dichlorovinyl)cysteine affects the susceptibility to Lipopolysaccharides] which results in increased expression of LINC02009 mRNA (PMID 35811015)
- [S-(1,2-dichlorovinyl)cysteine co-treated with Lipopolysaccharides] results in increased expression of LINC02009 mRNA (PMID 35811015)
- S-(1,2-dichlorovinyl)cysteine inhibits the reaction [Lipopolysaccharides results in increased expression of LINC02015 mRNA] (PMID 35811015)
- [S-(1,2-dichlorovinyl)cysteine affects the susceptibility to Lipopolysaccharides] which results in increased expression of LINC02021 mRNA (PMID 35811015)
- [S-(1,2-dichlorovinyl)cysteine affects the susceptibility to Lipopolysaccharides] which results in increased expression of LINC02090 mRNA (PMID 35811015)
- [S-(1,2-dichlorovinyl)cysteine affects the susceptibility to Lipopolysaccharides] which results in increased expression of LINC02108 mRNA (PMID 35811015)
- [S-(1,2-dichlorovinyl)cysteine co-treated with Lipopolysaccharides] results in increased expression of LINC02108 mRNA (PMID 35811015)
- [S-(1,2-dichlorovinyl)cysteine affects the susceptibility to Lipopolysaccharides] which results in increased expression of LINC02132 mRNA (PMID 35811015)
- [S-(1,2-dichlorovinyl)cysteine co-treated with Lipopolysaccharides] results in increased expression of LINC02132 mRNA (PMID 35811015)
- [S-(1,2-dichlorovinyl)cysteine affects the susceptibility to Lipopolysaccharides] which results in increased expression of LINC02139 mRNA (PMID 35811015)
- [S-(1,2-dichlorovinyl)cysteine affects the susceptibility to Lipopolysaccharides] which results in increased expression of LINC02154 mRNA (PMID 35811015)
- [S-(1,2-dichlorovinyl)cysteine co-treated with Lipopolysaccharides] results in increased expression of LINC02154 mRNA (PMID 35811015)
- [S-(1,2-dichlorovinyl)cysteine affects the susceptibility to Lipopolysaccharides] which results in increased expression of LINC02159 mRNA (PMID 35811015)
- [S-(1,2-dichlorovinyl)cysteine co-treated with Lipopolysaccharides] results in increased expression of LINC02159 mRNA (PMID 35811015)
- [S-(1,2-dichlorovinyl)cysteine affects the susceptibility to Lipopolysaccharides] which results in increased expression of LINC02185 mRNA (PMID 35811015)
- [S-(1,2-dichlorovinyl)cysteine co-treated with Lipopolysaccharides] results in decreased expression of LINC02185 mRNA (PMID 35811015)
- [S-(1,2-dichlorovinyl)cysteine affects the susceptibility to Lipopolysaccharides] which results in increased expression of LINC02198 mRNA (PMID 35811015)
- [S-(1,2-dichlorovinyl)cysteine co-treated with Lipopolysaccharides] results in increased expression of LINC02198 mRNA (PMID 35811015)
- [S-(1,2-dichlorovinyl)cysteine affects the susceptibility to Lipopolysaccharides] which results in increased expression of LINC02202 mRNA (PMID 35811015)
- [S-(1,2-dichlorovinyl)cysteine co-treated with Lipopolysaccharides] results in increased expression of LINC02202 mRNA (PMID 35811015)
- [S-(1,2-dichlorovinyl)cysteine co-treated with Lipopolysaccharides] results in decreased expression of LINC02234 mRNA (PMID 35811015)
- [S-(1,2-dichlorovinyl)cysteine affects the susceptibility to Lipopolysaccharides] which results in increased expression of LINC02254 mRNA (PMID 35811015)
- [S-(1,2-dichlorovinyl)cysteine co-treated with Lipopolysaccharides] results in increased expression of LINC02254 mRNA (PMID 35811015)
- [S-(1,2-dichlorovinyl)cysteine affects the susceptibility to Lipopolysaccharides] which results in increased expression of LINC02273 mRNA (PMID 35811015)
- [S-(1,2-dichlorovinyl)cysteine co-treated with Lipopolysaccharides] results in increased expression of LINC02273 mRNA (PMID 35811015)
- [S-(1,2-dichlorovinyl)cysteine affects the susceptibility to Lipopolysaccharides] which results in increased expression of LINC02290 mRNA (PMID 35811015)
- [S-(1,2-dichlorovinyl)cysteine co-treated with Lipopolysaccharides] results in increased expression of LINC02290 mRNA (PMID 35811015)
- [S-(1,2-dichlorovinyl)cysteine affects the susceptibility to Lipopolysaccharides] which results in increased expression of LINC02328 mRNA (PMID 35811015)
- [S-(1,2-dichlorovinyl)cysteine co-treated with Lipopolysaccharides] results in increased expression of LINC02328 mRNA (PMID 35811015)
- [S-(1,2-dichlorovinyl)cysteine co-treated with Lipopolysaccharides] results in increased expression of LINC02340 mRNA (PMID 35811015)
- [S-(1,2-dichlorovinyl)cysteine affects the susceptibility to Lipopolysaccharides] which results in increased expression of LINC02357 mRNA (PMID 35811015)
- [S-(1,2-dichlorovinyl)cysteine affects the susceptibility to Lipopolysaccharides] which results in increased expression of LINC02362 mRNA (PMID 35811015)
- [S-(1,2-dichlorovinyl)cysteine co-treated with Lipopolysaccharides] results in increased expression of LINC02362 mRNA (PMID 35811015)
- [S-(1,2-dichlorovinyl)cysteine affects the susceptibility to Lipopolysaccharides] which results in increased expression of LINC02363 mRNA (PMID 35811015)
- [S-(1,2-dichlorovinyl)cysteine affects the susceptibility to Lipopolysaccharides] which results in increased expression of LINC02384 mRNA (PMID 35811015)
- [S-(1,2-dichlorovinyl)cysteine affects the susceptibility to Lipopolysaccharides] which results in increased expression of LINC02392 mRNA (PMID 35811015)
- [S-(1,2-dichlorovinyl)cysteine co-treated with Lipopolysaccharides] results in increased expression of LINC02392 mRNA (PMID 35811015)
- [S-(1,2-dichlorovinyl)cysteine affects the susceptibility to Lipopolysaccharides] which results in increased expression of LINC02413 mRNA (PMID 35811015)
- [S-(1,2-dichlorovinyl)cysteine co-treated with Lipopolysaccharides] results in increased expression of LINC02413 mRNA (PMID 35811015)
- [S-(1,2-dichlorovinyl)cysteine co-treated with Lipopolysaccharides] results in increased expression of LINC02416 mRNA (PMID 35811015)
- S-(1,2-dichlorovinyl)cysteine inhibits the reaction [Lipopolysaccharides results in increased expression of LINC02416 mRNA] (PMID 35811015)
- [S-(1,2-dichlorovinyl)cysteine affects the susceptibility to Lipopolysaccharides] which results in increased expression of LINC02427 mRNA (PMID 35811015)
- [S-(1,2-dichlorovinyl)cysteine co-treated with Lipopolysaccharides] results in increased expression of LINC02427 mRNA (PMID 35811015)
- S-(1,2-dichlorovinyl)cysteine inhibits the reaction [Lipopolysaccharides results in decreased expression of LINC02432 mRNA] (PMID 35811015)
- [S-(1,2-dichlorovinyl)cysteine affects the susceptibility to Lipopolysaccharides] which results in increased expression of LINC02453 mRNA (PMID 35811015)
- [S-(1,2-dichlorovinyl)cysteine affects the susceptibility to Lipopolysaccharides] which results in increased expression of LINC02478 mRNA (PMID 35811015)
- [S-(1,2-dichlorovinyl)cysteine affects the susceptibility to Lipopolysaccharides] which results in increased expression of LINC02487 mRNA (PMID 35811015)
- [S-(1,2-dichlorovinyl)cysteine affects the susceptibility to Lipopolysaccharides] which results in increased expression of LINC02541 mRNA (PMID 35811015)
- [S-(1,2-dichlorovinyl)cysteine co-treated with Lipopolysaccharides] results in increased expression of LINC02541 mRNA (PMID 35811015)
- [S-(1,2-dichlorovinyl)cysteine co-treated with Lipopolysaccharides] results in increased expression of LINC02547 mRNA (PMID 35811015)
- [S-(1,2-dichlorovinyl)cysteine affects the susceptibility to Lipopolysaccharides] which results in increased expression of LINC02561 mRNA (PMID 35811015)
- [S-(1,2-dichlorovinyl)cysteine co-treated with Lipopolysaccharides] results in increased expression of LINC02561 mRNA (PMID 35811015)
- [S-(1,2-dichlorovinyl)cysteine co-treated with Lipopolysaccharides] results in increased expression of LINC02562 mRNA (PMID 35811015)
- [S-(1,2-dichlorovinyl)cysteine co-treated with Lipopolysaccharides] results in increased expression of LINC02569 mRNA (PMID 35811015)
- [NAT10 protein affects the susceptibility to Lipopolysaccharides] which affects the expression of LINC02575 mRNA (PMID 35877022)
- [NAT10 protein affects the susceptibility to Lipopolysaccharides] which affects the expression of LINC02585 mRNA (PMID 35877022)
- [S-(1,2-dichlorovinyl)cysteine affects the susceptibility to Lipopolysaccharides] which results in increased expression of LINC02593 mRNA (PMID 35811015)
- [S-(1,2-dichlorovinyl)cysteine co-treated with Lipopolysaccharides] results in decreased expression of LINC02593 mRNA (PMID 35811015)
- [S-(1,2-dichlorovinyl)cysteine affects the susceptibility to Lipopolysaccharides] which results in increased expression of LINC02599 mRNA (PMID 35811015)
- [S-(1,2-dichlorovinyl)cysteine co-treated with Lipopolysaccharides] results in increased expression of LINC02599 mRNA (PMID 35811015)
- [S-(1,2-dichlorovinyl)cysteine co-treated with Lipopolysaccharides] results in decreased expression of LINC02600 mRNA (PMID 35811015)
- [S-(1,2-dichlorovinyl)cysteine affects the susceptibility to Lipopolysaccharides] which results in increased expression of LINC02605 mRNA (PMID 35811015)
- [S-(1,2-dichlorovinyl)cysteine co-treated with Lipopolysaccharides] results in increased expression of LINC02605 mRNA (PMID 35811015)
- S-(1,2-dichlorovinyl)cysteine inhibits the reaction [Lipopolysaccharides results in decreased expression of LINC02606 mRNA] (PMID 35811015)
- [S-(1,2-dichlorovinyl)cysteine affects the susceptibility to Lipopolysaccharides] which results in increased expression of LINC02608 mRNA (PMID 35811015)
- [S-(1,2-dichlorovinyl)cysteine affects the susceptibility to Lipopolysaccharides] which results in increased expression of LINC02611 mRNA (PMID 35811015)
- [S-(1,2-dichlorovinyl)cysteine co-treated with Lipopolysaccharides] results in decreased expression of LINC02611 mRNA (PMID 35811015)
- [S-(1,2-dichlorovinyl)cysteine co-treated with Lipopolysaccharides] results in increased expression of LINC02612 mRNA (PMID 35811015)
- [S-(1,2-dichlorovinyl)cysteine affects the susceptibility to Lipopolysaccharides] which results in increased expression of LINC02621 mRNA (PMID 35811015)
- [S-(1,2-dichlorovinyl)cysteine co-treated with Lipopolysaccharides] results in increased expression of LINC02621 mRNA (PMID 35811015)
- [S-(1,2-dichlorovinyl)cysteine co-treated with Lipopolysaccharides] results in decreased expression of LINC02724 mRNA (PMID 35811015)
- [S-(1,2-dichlorovinyl)cysteine co-treated with Lipopolysaccharides] results in increased expression of LINC02733 mRNA (PMID 35811015)
- [S-(1,2-dichlorovinyl)cysteine affects the susceptibility to Lipopolysaccharides] which results in increased expression of LINC02752 mRNA (PMID 35811015)
- [S-(1,2-dichlorovinyl)cysteine co-treated with Lipopolysaccharides] results in increased expression of LINC02752 mRNA (PMID 35811015)
- [S-(1,2-dichlorovinyl)cysteine affects the susceptibility to Lipopolysaccharides] which results in increased expression of LINC02757 mRNA (PMID 35811015)
- [S-(1,2-dichlorovinyl)cysteine co-treated with Lipopolysaccharides] results in increased expression of LINC02757 mRNA (PMID 35811015)
- [S-(1,2-dichlorovinyl)cysteine affects the susceptibility to Lipopolysaccharides] which results in increased expression of LINC02765 mRNA (PMID 35811015)
- [S-(1,2-dichlorovinyl)cysteine affects the susceptibility to Lipopolysaccharides] which results in increased expression of LINC02812 mRNA (PMID 35811015)
- [S-(1,2-dichlorovinyl)cysteine co-treated with Lipopolysaccharides] results in decreased expression of LINC02812 mRNA (PMID 35811015)
- [S-(1,2-dichlorovinyl)cysteine affects the susceptibility to Lipopolysaccharides] which results in increased expression of LINC02842 mRNA (PMID 35811015)
- [S-(1,2-dichlorovinyl)cysteine co-treated with Lipopolysaccharides] results in increased expression of LINC02842 mRNA (PMID 35811015)
- [S-(1,2-dichlorovinyl)cysteine co-treated with Lipopolysaccharides] results in increased expression of LINC02848 mRNA (PMID 35811015)
- [S-(1,2-dichlorovinyl)cysteine affects the susceptibility to Lipopolysaccharides] which results in increased expression of LINC02865 mRNA (PMID 35811015)
- [S-(1,2-dichlorovinyl)cysteine co-treated with Lipopolysaccharides] results in increased expression of LINC02865 mRNA (PMID 35811015)
- S-(1,2-dichlorovinyl)cysteine inhibits the reaction [Lipopolysaccharides results in decreased expression of LINC02870 mRNA] (PMID 35811015)
- [S-(1,2-dichlorovinyl)cysteine co-treated with Lipopolysaccharides] results in increased expression of LINC02872 mRNA (PMID 35811015)
- [S-(1,2-dichlorovinyl)cysteine affects the susceptibility to Lipopolysaccharides] which results in increased expression of LINC02897 mRNA (PMID 35811015)
- [S-(1,2-dichlorovinyl)cysteine co-treated with Lipopolysaccharides] results in decreased expression of LINC02897 mRNA (PMID 35811015)
- [S-(1,2-dichlorovinyl)cysteine affects the susceptibility to Lipopolysaccharides] which results in increased expression of LINC02898 mRNA (PMID 35811015)
- [S-(1,2-dichlorovinyl)cysteine co-treated with Lipopolysaccharides] results in decreased expression of LINC02898 mRNA (PMID 35811015)
- [S-(1,2-dichlorovinyl)cysteine affects the susceptibility to Lipopolysaccharides] which results in increased expression of LINC02908 mRNA (PMID 35811015)
- [S-(1,2-dichlorovinyl)cysteine affects the susceptibility to Lipopolysaccharides] which results in increased expression of LINC02910 mRNA (PMID 35811015)
- [S-(1,2-dichlorovinyl)cysteine co-treated with Lipopolysaccharides] results in decreased expression of LINC02910 mRNA (PMID 35811015)
- [S-(1,2-dichlorovinyl)cysteine affects the susceptibility to Lipopolysaccharides] which results in increased expression of LINC02913 mRNA (PMID 35811015)
- [S-(1,2-dichlorovinyl)cysteine affects the susceptibility to Lipopolysaccharides] which results in increased expression of LINC02915 mRNA (PMID 35811015)
- [S-(1,2-dichlorovinyl)cysteine affects the susceptibility to Lipopolysaccharides] which results in increased expression of LINC03122 mRNA (PMID 35811015)
- [S-(1,2-dichlorovinyl)cysteine affects the susceptibility to Lipopolysaccharides] which results in increased expression of LINC-ADAIN mRNA (PMID 35811015)
- [S-(1,2-dichlorovinyl)cysteine affects the susceptibility to Lipopolysaccharides] which results in increased expression of LINGO1 mRNA (PMID 35811015)
- [S-(1,2-dichlorovinyl)cysteine affects the susceptibility to Lipopolysaccharides] which results in increased expression of LINGO3 mRNA (PMID 35811015)
- [Lipopolysaccharides co-treated with Resveratrol] results in decreased expression of LIPG mRNA (PMID 26667767)
- [S-(1,2-dichlorovinyl)cysteine affects the susceptibility to Lipopolysaccharides] which results in increased expression of LIPH mRNA (PMID 35811015)
- [S-(1,2-dichlorovinyl)cysteine affects the susceptibility to Lipopolysaccharides] which results in increased expression of LIPJ mRNA (PMID 35811015)
- [S-(1,2-dichlorovinyl)cysteine co-treated with Lipopolysaccharides] results in increased expression of LIPJ mRNA (PMID 35811015)
- [S-(1,2-dichlorovinyl)cysteine affects the susceptibility to Lipopolysaccharides] which results in increased expression of LITAF mRNA (PMID 35811015)
- [S-(1,2-dichlorovinyl)cysteine co-treated with Lipopolysaccharides] results in decreased expression of LMNB1 mRNA (PMID 35811015)
- [S-(1,2-dichlorovinyl)cysteine affects the susceptibility to Lipopolysaccharides] which results in increased expression of LMO1 mRNA (PMID 35811015)
- [S-(1,2-dichlorovinyl)cysteine co-treated with Lipopolysaccharides] results in decreased expression of LMO1 mRNA (PMID 35811015)
- [S-(1,2-dichlorovinyl)cysteine co-treated with Lipopolysaccharides] results in decreased expression of LMO2 mRNA (PMID 35811015)
- [S-(1,2-dichlorovinyl)cysteine co-treated with Lipopolysaccharides] results in increased expression of LMOD1 mRNA (PMID 35811015)
- [S-(1,2-dichlorovinyl)cysteine affects the susceptibility to Lipopolysaccharides] which results in increased expression of LMX1B mRNA (PMID 35811015)
- [S-(1,2-dichlorovinyl)cysteine affects the susceptibility to Lipopolysaccharides] which results in increased expression of LNCOG mRNA (PMID 35811015)
- [S-(1,2-dichlorovinyl)cysteine co-treated with Lipopolysaccharides] results in decreased expression of LOXHD1 mRNA (PMID 35811015)
- [S-(1,2-dichlorovinyl)cysteine affects the susceptibility to Lipopolysaccharides] which results in increased expression of LOXL4 mRNA (PMID 35811015)
- [S-(1,2-dichlorovinyl)cysteine co-treated with Lipopolysaccharides] results in decreased expression of LOXL4 mRNA (PMID 35811015)
- [S-(1,2-dichlorovinyl)cysteine affects the susceptibility to Lipopolysaccharides] which results in increased expression of LPAR5 mRNA (PMID 35811015)
